Reaction: keto-meroacid-2-mycolate-ppm (MNXM18826) + H2O (WATER) = Polyprenyl-mannose (MNXM2417) + keto-meroacid-2-mycolate (MNXM8812)
Not balanced or not checked.

The same reaction in each source database:
- ModelSEED: H+ + keto-meroacid-2-mycolate + Polyprenyl-mannose = H2O + keto-meroacid-2-mycolate-ppm

Names: PPM-mycolate-synthase; PPMMS9

Source identifiers: ModelSEED rxn13529
MetaNetX MNXR137570
